3,4,5,3',4'-pentachlorobiphenyl (part 2 of 2)
Homo sapiens, Comparative Toxicogenomics Database, MeSH C023035

- 3',4'-dimethoxyflavone inhibits the reaction [3,4,5,3',4'-pentachlorobiphenyl results in increased expression of HSD17B7 mRNA] (PMID 27663891)
- 3',4'-dimethoxyflavone inhibits the reaction [3,4,5,3',4'-pentachlorobiphenyl results in increased expression of HSD17B7 protein] (PMID 27663891)
- 3,4,5,3',4'-pentachlorobiphenyl promotes the reaction [[Lipopolysaccharides co-treated with IFNG protein] results in increased expression of IL1B mRNA] (PMID 30768972)
- 3,4,5,3',4'-pentachlorobiphenyl promotes the reaction [[Lipopolysaccharides co-treated with IFNG protein] results in increased expression of IL6 mRNA] (PMID 30768972)
- 3,4,5,3',4'-pentachlorobiphenyl promotes the reaction [[Lipopolysaccharides co-treated with IFNG protein] results in increased expression of TNF mRNA] (PMID 30768972)
- [Lipopolysaccharides co-treated with IFNG protein] promotes the reaction [3,4,5,3',4'-pentachlorobiphenyl results in increased expression of NFE2L2 mRNA] (PMID 30768972)
- [Lipopolysaccharides co-treated with IFNG protein] promotes the reaction [3,4,5,3',4'-pentachlorobiphenyl results in increased expression of NQO1 mRNA] (PMID 30768972)
- 2-methyl-2H-pyrazole-3-carboxylic acid (2-methyl-4-o-tolylazophenyl)amide inhibits the reaction [3,4,5,3',4'-pentachlorobiphenyl results in increased expression of IL1B mRNA] (PMID 30768972)
- 4(2'-aminoethyl)amino-1,8-dimethylimidazo(1,2-a)quinoxaline inhibits the reaction [3,4,5,3',4'-pentachlorobiphenyl results in increased expression of IL1B mRNA] (PMID 30768972)
- 4(2'-aminoethyl)amino-1,8-dimethylimidazo(1,2-a)quinoxaline inhibits the reaction [3,4,5,3',4'-pentachlorobiphenyl results in increased secretion of IL1B protein] (PMID 30768972)
- alpha-naphthoflavone inhibits the reaction [3,4,5,3',4'-pentachlorobiphenyl results in increased expression of IL1B mRNA] (PMID 22262711)
- 4(2'-aminoethyl)amino-1,8-dimethylimidazo(1,2-a)quinoxaline inhibits the reaction [3,4,5,3',4'-pentachlorobiphenyl results in increased secretion of IL1RN protein] (PMID 30768972)
- alpha-naphthoflavone inhibits the reaction [3,4,5,3',4'-pentachlorobiphenyl results in increased expression of IL1RN mRNA] (PMID 22262711)
- 3',4'-dimethoxyflavone inhibits the reaction [3,4,5,3',4'-pentachlorobiphenyl results in increased secretion of IL6 protein] (PMID 27663891)
- KDM4B protein promotes the reaction [3,4,5,3',4'-pentachlorobiphenyl results in increased expression of IL6 mRNA] (PMID 26519613)
- lipoxin A4 inhibits the reaction [3,4,5,3',4'-pentachlorobiphenyl results in increased secretion of IL6 protein] (PMID 27663891)
- 3,4,5,3',4'-pentachlorobiphenyl promotes the reaction [KDM4B protein binds to RELA promoter] (PMID 26519613)
- KDM4B protein promotes the reaction [3,4,5,3',4'-pentachlorobiphenyl results in increased expression of RELA mRNA] (PMID 26519613)
- [3,4,5,3',4'-pentachlorobiphenyl co-treated with Cholecalciferol] results in increased expression of KL mRNA (PMID 31820026)
- Acetylcysteine inhibits the reaction [3,4,5,3',4'-pentachlorobiphenyl results in increased expression of LDHA mRNA] (PMID 30821169)
- 3,4,5,3',4'-pentachlorobiphenyl promotes the reaction [Benzo(a)pyrene results in increased phosphorylation of MAPK1 protein] (PMID 20840854)
- 3,4,5,3',4'-pentachlorobiphenyl promotes the reaction [Benzo(a)pyrene results in increased phosphorylation of MAPK3 protein] (PMID 20840854)
- [Tetrachlorodibenzodioxin co-treated with 3,4,5,3',4'-pentachlorobiphenyl co-treated with 2,4,5,2',4',5'-hexachlorobiphenyl co-treated with perfluorooctane sulfonic acid co-treated with hexabromocyclododecane co-treated with 2,2',4,4'-tetrabromodiphenyl ether co-treated with tributyltin co-treated with methylmercuric chloride] results in increased expression of MC2R mRNA (PMID 25765474)
- [Tetrachlorodibenzodioxin co-treated with 3,4,5,3',4'-pentachlorobiphenyl co-treated with 2,4,5,2',4',5'-hexachlorobiphenyl co-treated with perfluorooctane sulfonic acid] results in increased expression of MC2R mRNA (PMID 25765474)
- 3,4,5,3',4'-pentachlorobiphenyl promotes the reaction [Benzo(a)pyrene results in increased phosphorylation of MDM2 protein] (PMID 20840854)
- acetovanillone inhibits the reaction [3,4,5,3',4'-pentachlorobiphenyl results in increased phosphorylation of NCF1 protein] (PMID 20299304)
- [Estradiol co-treated with 3,4,5,3',4'-pentachlorobiphenyl] results in increased expression of NOS3 mRNA (PMID 21513769)
- 3,4,5,3',4'-pentachlorobiphenyl inhibits the reaction [Benzo(a)pyrene results in increased cleavage of PARP1 protein] (PMID 20840854)
- Acetylcysteine inhibits the reaction [3,4,5,3',4'-pentachlorobiphenyl results in increased expression of PDK1 mRNA] (PMID 30821169)
- 3,4,5,3',4'-pentachlorobiphenyl inhibits the reaction [16 alpha-ethyl-21-hydroxy-19-nor-4-pregnene-3,20-dione results in increased activity of PGR protein] (PMID 26022396)
- 3,4,5,3',4'-pentachlorobiphenyl results in increased expression of and affects the localization of and results in decreased activity of PKM protein (PMID 30821169)
- Acetylcysteine inhibits the reaction [3,4,5,3',4'-pentachlorobiphenyl results in increased expression of PKM mRNA] (PMID 28284859)
- Acetylcysteine inhibits the reaction [3,4,5,3',4'-pentachlorobiphenyl results in increased expression of PKM protein] (PMID 28284859, 30821169)
- Fulvestrant inhibits the reaction [3,4,5,3',4'-pentachlorobiphenyl results in increased expression of PKM mRNA] (PMID 28284859)
- Fulvestrant inhibits the reaction [3,4,5,3',4'-pentachlorobiphenyl results in increased expression of PKM protein] (PMID 28284859)
- PKM protein promotes the reaction [3,4,5,3',4'-pentachlorobiphenyl results in increased expression of SNAI1 mRNA] (PMID 28284859)
- PKM protein promotes the reaction [3,4,5,3',4'-pentachlorobiphenyl results in increased expression of STAT3 protein] (PMID 28284859)
- PKM protein promotes the reaction [3,4,5,3',4'-pentachlorobiphenyl results in increased expression of STAT3 protein modified form] (PMID 28284859)
- PKM protein promotes the reaction [3,4,5,3',4'-pentachlorobiphenyl results in increased expression of VIM mRNA] (PMID 28284859)
- 3,4,5,3',4'-pentachlorobiphenyl inhibits the reaction [Benzo(a)pyrene results in increased activity of PMAIP1 protein] (PMID 20840854)
- 3,4,5,3',4'-pentachlorobiphenyl inhibits the reaction [[Dimethyl Sulfoxide co-treated with Tretinoin] results in increased expression of POT1 mRNA] (PMID 26330309)
- 3,4,5,3',4'-pentachlorobiphenyl promotes the reaction [Tetradecanoylphorbol Acetate results in decreased expression of POT1 mRNA] (PMID 26330309)
- 2-methyl-2H-pyrazole-3-carboxylic acid (2-methyl-4-o-tolylazophenyl)amide inhibits the reaction [3,4,5,3',4'-pentachlorobiphenyl results in decreased expression of PPARG mRNA] (PMID 25304490)
- 2-methyl-2H-pyrazole-3-carboxylic acid (2-methyl-4-o-tolylazophenyl)amide inhibits the reaction [3,4,5,3',4'-pentachlorobiphenyl results in increased expression of PTGS2 mRNA] (PMID 21513769)
- alpha-naphthoflavone inhibits the reaction [3,4,5,3',4'-pentachlorobiphenyl results in increased expression of PTGS2 mRNA] (PMID 22262711)
- [Estradiol co-treated with 3,4,5,3',4'-pentachlorobiphenyl] results in increased expression of PTGS2 mRNA (PMID 21513769)
- [Estradiol co-treated with 3,4,5,3',4'-pentachlorobiphenyl] results in increased expression of PTGS2 protein (PMID 21513769)
- Estradiol promotes the reaction [3,4,5,3',4'-pentachlorobiphenyl results in increased expression of PTGS2 mRNA] (PMID 21513769)
- Fulvestrant promotes the reaction [3,4,5,3',4'-pentachlorobiphenyl results in increased expression of PTGS2 mRNA] (PMID 21513769)
- 3,4,5,3',4'-pentachlorobiphenyl results in increased phosphorylation of and results in decreased activity of RAF1 protein (PMID 20840854)
- 3,4,5,3',4'-pentachlorobiphenyl results in increased expression of and affects the localization of RELA protein (PMID 26519613)
- alpha-naphthoflavone inhibits the reaction [3,4,5,3',4'-pentachlorobiphenyl results in increased expression of SERPINB2 mRNA] (PMID 22262711)
- Acetylcysteine inhibits the reaction [3,4,5,3',4'-pentachlorobiphenyl results in increased expression of SLC2A1 mRNA] (PMID 30821169)
- Acetylcysteine inhibits the reaction [3,4,5,3',4'-pentachlorobiphenyl results in increased expression of SNAI1 mRNA] (PMID 28284859)
- Fulvestrant inhibits the reaction [3,4,5,3',4'-pentachlorobiphenyl results in increased expression of SNAI1 mRNA] (PMID 28284859)
- Acetylcysteine inhibits the reaction [3,4,5,3',4'-pentachlorobiphenyl results in increased expression of STAT3 protein] (PMID 28284859)
- Acetylcysteine inhibits the reaction [3,4,5,3',4'-pentachlorobiphenyl results in increased expression of STAT3 protein modified form] (PMID 28284859)
- Fulvestrant inhibits the reaction [3,4,5,3',4'-pentachlorobiphenyl results in increased expression of STAT3 protein] (PMID 28284859)
- Fulvestrant inhibits the reaction [3,4,5,3',4'-pentachlorobiphenyl results in increased expression of STAT3 protein modified form] (PMID 28284859)
- WP1066 inhibits the reaction [3,4,5,3',4'-pentachlorobiphenyl results in increased expression of STAT3 protein modified form] (PMID 28284859)
- 3,4,5,3',4'-pentachlorobiphenyl affects the reaction [[Tretinoin co-treated with Dimethyl Sulfoxide] results in increased expression of TERC mRNA] (PMID 26330309)
- 3,4,5,3',4'-pentachlorobiphenyl affects the reaction [[Tretinoin co-treated with Dimethyl Sulfoxide] results in increased expression of TERF1 mRNA] (PMID 26330309)
- [3,4,5,3',4'-pentachlorobiphenyl co-treated with Tetradecanoylphorbol Acetate] results in decreased expression of TERF1 mRNA (PMID 26330309)
- 3,4,5,3',4'-pentachlorobiphenyl inhibits the reaction [[Tretinoin co-treated with Dimethyl Sulfoxide] results in decreased expression of TERT mRNA] (PMID 26330309)
- 3,4,5,3',4'-pentachlorobiphenyl promotes the reaction [Tetradecanoylphorbol Acetate results in decreased activity of TERT protein] (PMID 26330309)
- 3,4,5,3',4'-pentachlorobiphenyl promotes the reaction [[Tretinoin co-treated with Dimethyl Sulfoxide] results in decreased activity of TERT protein] (PMID 26330309)
- acetovanillone inhibits the reaction [3,4,5,3',4'-pentachlorobiphenyl results in decreased expression of TJP1 protein] (PMID 20299304)
- 2-methyl-2H-pyrazole-3-carboxylic acid (2-methyl-4-o-tolylazophenyl)amide inhibits the reaction [3,4,5,3',4'-pentachlorobiphenyl results in increased expression of TNF mRNA] (PMID 30768972)
- 2-methyl-2H-pyrazole-3-carboxylic acid (2-methyl-4-o-tolylazophenyl)amide inhibits the reaction [3,4,5,3',4'-pentachlorobiphenyl results in increased secretion of TNF protein] (PMID 30768972)
- 4(2'-aminoethyl)amino-1,8-dimethylimidazo(1,2-a)quinoxaline inhibits the reaction [3,4,5,3',4'-pentachlorobiphenyl results in increased expression of TNF mRNA] (PMID 30768972)
- 4(2'-aminoethyl)amino-1,8-dimethylimidazo(1,2-a)quinoxaline inhibits the reaction [3,4,5,3',4'-pentachlorobiphenyl results in increased secretion of TNF protein] (PMID 30768972)
- 3,4,5,3',4'-pentachlorobiphenyl inhibits the reaction [Benzo(a)pyrene affects the localization of TP53 protein] (PMID 20840854)
- 3,4,5,3',4'-pentachlorobiphenyl inhibits the reaction [Benzo(a)pyrene results in increased phosphorylation of and results in increased expression of TP53 protein] (PMID 20840854)
- 3,4,5,3',4'-pentachlorobiphenyl inhibits the reaction [Etoposide results in increased expression of TP53 protein] (PMID 19751709)
- 3,4,5,3',4'-pentachlorobiphenyl inhibits the reaction [leptomycin B results in increased expression of TP53 protein] (PMID 19751709)
- [3,4,5,3',4'-pentachlorobiphenyl co-treated with Cholecalciferol] results in increased expression of TRPV5 mRNA (PMID 31820026)
- [3,4,5,3',4'-pentachlorobiphenyl co-treated with Cholecalciferol] results in decreased expression of TRPV6 mRNA (PMID 31820026)
- Acetylcysteine inhibits the reaction [3,4,5,3',4'-pentachlorobiphenyl results in increased expression of VIM mRNA] (PMID 28284859)
- Fulvestrant inhibits the reaction [3,4,5,3',4'-pentachlorobiphenyl results in increased expression of VIM mRNA] (PMID 28284859)
- WP1066 inhibits the reaction [3,4,5,3',4'-pentachlorobiphenyl results in increased expression of VIM mRNA] (PMID 28284859)
- [3,4,5,3',4'-pentachlorobiphenyl co-treated with Benzo(a)pyrene] results in decreased expression of XPA protein (PMID 19553035)
- [3,4,5,3',4'-pentachlorobiphenyl co-treated with Benzo(a)pyrene] results in decreased expression of XPC protein (PMID 19553035)

Effects on cell and tissue processes:
- [3,4,5,3',4'-pentachlorobiphenyl co-treated with 2,4,5,2',4',5'-hexachlorobiphenyl co-treated with Atrazine co-treated with Niclosamide co-treated with nonachlor co-treated with bisphenol S] inhibits the reaction [EGF protein results in increased cell chemotaxis], in Embryo, Mammalian, Trophoblasts, Cell Line, Transformed (PMID 38185387)
- [3,4,5,3',4'-pentachlorobiphenyl co-treated with 2,4,5,2',4',5'-hexachlorobiphenyl co-treated with Atrazine co-treated with Niclosamide co-treated with nonachlor co-treated with bisphenol S] results in decreased cell chemotaxis, in Embryo, Mammalian, Trophoblasts, Cell Line, Transformed (PMID 38185387)
- [3,4,5,3',4'-pentachlorobiphenyl co-treated with 2,4,5,2',4',5'-hexachlorobiphenyl co-treated with Atrazine co-treated with Niclosamide co-treated with nonachlor co-treated with bisphenol S] affects cell population proliferation, in Embryo, Mammalian, Trophoblasts, Cell Line, Transformed (PMID 38185387)
- 3,4,5,3',4'-pentachlorobiphenyl inhibits the reaction [Estradiol results in increased cell population proliferation], in Mammary Glands, Human, Cell Line, Tumor (PMID 15465647)
- 3,4,5,3',4'-pentachlorobiphenyl results in increased cell population proliferation, in Endometrium, Cell Line, Tumor (PMID 25433332)
- EGF protein affects the reaction [[3,4,5,3',4'-pentachlorobiphenyl co-treated with 2,4,5,2',4',5'-hexachlorobiphenyl co-treated with Atrazine co-treated with Niclosamide co-treated with nonachlor co-treated with bisphenol S] affects cell population proliferation], in Embryo, Mammalian, Trophoblasts, Cell Line, Transformed (PMID 38185387)
- 3,4,5,3',4'-pentachlorobiphenyl results in decreased cellular iron ion homeostasis, in Hep G2 Cells (PMID 25686467)
- 3,4,5,3',4'-pentachlorobiphenyl results in increased DNA methylation, in Serum (PMID 23933504)
- 3,4,5,3',4'-pentachlorobiphenyl inhibits the reaction [EGF protein results in increased epidermal growth factor receptor signaling pathway], in Cell Line, Tumor (PMID 29329451)
- 3,4,5,3',4'-pentachlorobiphenyl results in increased estradiol secretion, in Endometrium, Stromal Cells, Cells, Cultured (PMID 27663891)
- 3',4'-dimethoxyflavone inhibits the reaction [3,4,5,3',4'-pentachlorobiphenyl results in increased estradiol secretion], in Endometrium, Stromal Cells, Cells, Cultured (PMID 27663891)
- 2-methyl-2H-pyrazole-3-carboxylic acid (2-methyl-4-o-tolylazophenyl)amide inhibits the reaction [3,4,5,3',4'-pentachlorobiphenyl results in decreased fat cell differentiation], in Stem Cells, Cell Line (PMID 25304490)
- 3,4,5,3',4'-pentachlorobiphenyl results in decreased fat cell differentiation, in Stem Cells, Cell Line (PMID 25304490)
- 3,4,5,3',4'-pentachlorobiphenyl inhibits the reaction [[Tretinoin co-treated with Dimethyl Sulfoxide] results in increased granulocyte differentiation], in HL-60 Cells (PMID 26330309)
- 3,4,5,3',4'-pentachlorobiphenyl results in increased histone H3-K4 trimethylation, in Endothelial Cells, Cell Line (PMID 26519613)
- 3,4,5,3',4'-pentachlorobiphenyl results in decreased histone H3-K9 trimethylation, in Endothelial Cells, Cell Line (PMID 26519613)
- KDM4B protein promotes the reaction [3,4,5,3',4'-pentachlorobiphenyl results in decreased histone H3-K9 trimethylation], in Endothelial Cells, Cell Line (PMID 26519613)
- 3,4,5,3',4'-pentachlorobiphenyl results in decreased lipoxin A4 biosynthetic process, in Endometrium, Stromal Cells, Cells, Cultured (PMID 27663891)
- [3,4,5,3',4'-pentachlorobiphenyl co-treated with triphenyl phosphate] results in increased micronucleus organization, in Hep G2 Cells (PMID 36372259)
- 3,4,5,3',4'-pentachlorobiphenyl results in increased micronucleus organization, in Hep G2 Cells (PMID 38823534)
- 3,4,5,3',4'-pentachlorobiphenyl promotes the reaction [Tetradecanoylphorbol Acetate results in increased monocyte differentiation], in HL-60 Cells (PMID 26330309)
- [3,4,5,3',4'-pentachlorobiphenyl results in increased negative regulation of DNA-binding transcription factor activity] which results in decreased susceptibility to Dihydrotestosterone, in Osteoblasts, Cell Line, Tumor (PMID 26022396)
- [3,4,5,3',4'-pentachlorobiphenyl results in increased activity of AHR protein] which affects negative regulation of hypoxia-inducible factor-1alpha signaling pathway, in Hep G2 Cells (PMID 24355420)
- 3,4,5,3',4'-pentachlorobiphenyl results in decreased positive regulation of cell-matrix adhesion, in Hepatocytes, Cell Line, Tumor (PMID 28284859)
- 3,4,5,3',4'-pentachlorobiphenyl results in increased positive regulation of epithelial to mesenchymal transition, in Hepatocytes, Cell Line, Tumor (PMID 28284859)
- Acetylcysteine inhibits the reaction [3,4,5,3',4'-pentachlorobiphenyl results in increased positive regulation of epithelial to mesenchymal transition], in Hepatocytes, Cell Line, Tumor (PMID 28284859)
- AHR mRNA promotes the reaction [3,4,5,3',4'-pentachlorobiphenyl results in increased positive regulation of epithelial to mesenchymal transition], in Hepatocytes, Cell Line, Tumor (PMID 28284859)
- Fulvestrant inhibits the reaction [3,4,5,3',4'-pentachlorobiphenyl results in increased positive regulation of epithelial to mesenchymal transition], in Hepatocytes, Cell Line, Tumor (PMID 28284859)
- PKM protein promotes the reaction [3,4,5,3',4'-pentachlorobiphenyl results in increased positive regulation of epithelial to mesenchymal transition], in Hepatocytes, Cell Line, Tumor (PMID 28284859)
- WP1066 inhibits the reaction [3,4,5,3',4'-pentachlorobiphenyl results in increased positive regulation of epithelial to mesenchymal transition], in Hepatocytes, Cell Line, Tumor (PMID 28284859)
- 3,4,5,3',4'-pentachlorobiphenyl inhibits the reaction [EGF protein results in increased positive regulation of ERK1 and ERK2 cascade], in Cell Line, Tumor (PMID 29329451)
- 3,4,5,3',4'-pentachlorobiphenyl results in increased positive regulation of glycolytic process, in HeLa Cells (PMID 30821169)
- 3,4,5,3',4'-pentachlorobiphenyl results in increased positive regulation of intracellular estrogen receptor signaling pathway, in Hep G2 Cells (PMID 25686467)
- 3,4,5,3',4'-pentachlorobiphenyl results in increased positive regulation of NIK/NF-kappaB signaling, in Endothelial Cells, Cell Line (PMID 26519613)
- 3,4,5,3',4'-pentachlorobiphenyl results in increased positive regulation of reactive oxygen species biosynthetic process, in Hepatocytes, Cell Line, Tumor (PMID 28284859)
- Acetylcysteine inhibits the reaction [3,4,5,3',4'-pentachlorobiphenyl results in increased positive regulation of reactive oxygen species biosynthetic process], in Hepatocytes, Cell Line, Tumor (PMID 28284859)
- AHR mRNA promotes the reaction [3,4,5,3',4'-pentachlorobiphenyl results in increased positive regulation of reactive oxygen species biosynthetic process], in Hepatocytes, Cell Line, Tumor (PMID 28284859)
- 3,4,5,3',4'-pentachlorobiphenyl results in decreased progesterone receptor signaling pathway, in Osteoblasts, Cell Line, Tumor (PMID 26022396)
- [3,4,5,3',4'-pentachlorobiphenyl results in decreased progesterone receptor signaling pathway] which results in decreased susceptibility to 16 alpha-ethyl-21-hydroxy-19-nor-4-pregnene-3,20-dione, in Osteoblasts, Cell Line, Tumor (PMID 26022396)
- 3,4,5,3',4'-pentachlorobiphenyl results in increased reactive oxygen species biosynthetic process, in HeLa Cells (PMID 30821169)
- 3,4,5,3',4'-pentachlorobiphenyl inhibits the reaction [EGF protein results in increased receptor-mediated endocytosis], in Cell Line, Tumor (PMID 29329451)
- [Polychlorinated Biphenyls results in increased abundance of 3,4,5,3',4'-pentachlorobiphenyl] which affects regulation of telomere maintenance, in Blood Cells (PMID 32300848)
- 3,4,5,3',4'-pentachlorobiphenyl affects telomere maintenance, in Blood (PMID 26452299)
- 3,4,5,3',4'-pentachlorobiphenyl affects telomere maintenance, in HL-60 Cells (PMID 26330309)
- 3,4,5,3',4'-pentachlorobiphenyl results in decreased unsaturated fatty acid biosynthetic process, in Liver, Cell Line (PMID 29947894)
- [3,4,5,3',4'-pentachlorobiphenyl results in decreased unsaturated fatty acid biosynthetic process] which results in decreased abundance of 13,16,19-docosatrienoic acid, in Liver, Cell Line (PMID 29947894)
